zovegalisib
Type: synthetic organic

Targets:
1. phosphatidylinositol-4,5-bisphosphate 3-kinase catalytic subunit alpha [PIK3CA] (allosteric modulator, inhibition; pIC50 7.3; human; PMID 37916956)
2. phosphatidylinositol-4,5-bisphosphate 3-kinase catalytic subunit alpha [PIK3CA] (allosteric modulator, inhibition; pIC50 8.4; human; PMID 37916956)